Organism: Homo sapiens

Complexes listed under this subunit:
WDR45B x2, [this subunit] x2 [PDB; PDB:8zqg]
[this subunit] x2, WIPI2 x2 [PDB; PDB:7xfr, PDB:7f69]
[this subunit] x3, ATG5 x3 [PDB, hu.MAP2; PDB:7w36, PDB:4tq0, PDB:5npv, PDB:5d7g, PDB:5npw]
ATG12/5/16L1: ATG12 x2, [this subunit] x2, ATG5 x2 [Compleat, ComplexPortal, KEGG-MEDICUS, PDB, SIGNOR; PMID 12665549, 14755292, 24553140; PDB:4tq0, PDB:4gdk, PDB:4gdl]

Subunit: ATG16L1